Possible Homo sapiens genes, matched automatically to the figure's text: IRF3, TBK1, TREX1, CGAS
Possible Mus musculus genes, matched automatically to the figure's text: Tbk1, Trex1, Cgas

Caption: The cGAS–cGAMP–STING pathway detects cytoplasmic DNA after DNA damage and activate type I IFNs and other cytokines. Like DDR, the immune response is induced by various forms of genotoxic stress, ranging from ionizing radiation, DNA-damaging drugs, oxidative stress, oncogenic signaling, telomere shortening, and chromosome missegregation to viral infections and activation of endogenous retroelements. Nuclear DNA damage can generate cytoplasmic DNA in two possible ways. First, certain genomic damage causes chromosome to missegregate in subsequent cell division; the chromosome failing to partition into the new nuclei will form micronuclei. When the nuclear evelope (NE) of micronuclei ruptures, the DNA content is exposed to cGAS surveillance. Second, nuclear DNA damage can also generate ssDNA in the cytoplasm in a less understood process (dashed line and question mark). Such cytoplasmic DNA is degraded by Trex1, the loss of which leads to cGAS activation. Active cGAS dimerizes to synthesize cGAMP from GTP and ATP. cGAMP acts as a second messenger to activate STING on the ER surface. STING then activates transcription factors IRF3 and NF-κB via kinases TBK1 and IKK, respectively. IRF3 and NF-κB translocate into the nucleus to elicit the expression of IFNs and other cytokines. Damage to mitochondria or mitochondrial DNA can also lead to accumulation of mitochondrial DNA in the cytosol, resulting in cGAS activation and sterile inflammation (not depicted).
Paper: The cGAS–cGAMP–STING pathway connects DNA damage to inflammation, senescence, and cancer. Tuo Li, et al. J Exp Med. 2018 May 7;215(5):1287-1299. PMC5940270, F2
Pathway figure: CGAS–cGAMP–STING pathway detects cytoplasmic DNA after DNA damage and activate type I IFNs and other cytokines
